TINF2 (TERF1 (TRF1)-interacting nuclear factor 2)
Signalling relations curated in SPIKE. Organism: Homo sapiens.

Member of: TRF1 complex (complex)
Upstream: NSMCE2 activates (+) TINF2 by sumoylation [De Piccoli 2009, PMID 19308705]
Interacts with: ACD (IP) [PMID 16713569]; STAG1 (IP) [PMID 17962804]; TERF1 (IP) [PMID 11701125, 15383534, 16169070]; TERF2 (Y2H) [PMID 15383534, 17145710]; POT1 (Y2H) [PMID 17145710]; TERF2IP (Y2H) [PMID 17145710]; TOP3A [PMID 18418389]